SoxY-Systeine-Sulfinate (cpd36999) in ModelSEED biochemistry

formula C3H5NO3R2S2, charge 0; SMILES *[NH2+][C@@H](CSS(=O)[O-])C(*)=O

Synonyms: [a SoxY protein]-S-sulfinyl-L-cysteine; an [L-cysteine desulfurase]-S-sulfinato-L-cysteine

MetaCyc L-Cysteine-Desulfurase-S-sulfinato-Cys, SoxY-Systeine-Sulfinate

Formed in:
- Sulfite + L-Cysteine-Desulfurases <=> H2O + SoxY-Systeine-Sulfinate (rxn44842)
- 3-Sulfinoalanine + L-Cysteine-Desulfurases <=> L-Alanine + SoxY-Systeine-Sulfinate (rxn60304)